Pathway figure: Mechanisms of action of the A
Paper: Research Progress on the Anti-Cancer Effects of Astragalus membranaceus Saponins and Their Mechanisms of Action. Feiya Sheng, et al. Molecules. 2024 Jul;29(14). PMC11280308, F3
Possible Homo sapiens genes, matched automatically to the figure's text: FADD, TRADD, CDC42, BAX, XIAP, APAF1, IL13, CREB1, STAT6, STAT3, STAT1, STAT2, IRF4, CD80, TNF, CDK4, CDK1, CDK2, MTOR, SMAD2, SMAD3, SMAD4, CDH1, CDH2

Caption: The mechanisms of action of the A. membranaceus saponins with anti-cancer activity. (A) A. membranaceus saponins synergize with other drugs to exert synergistic antitumor effects. A. membranaceus saponins increase cellular sensitivity to drugs by modulating the MAPK, PI3K/Akt signaling pathway, etc. (B) A. membranaceus saponins regulate immune function. A. membranaceus saponins regulate the expression of IL-6, IL-10, IFN-γ, and IL-12 and inhibit Treg cell activity, etc. (C) A. membranaceus saponins regulate signaling pathways such as TGF-β/Smad and suppress tumor cell migration and invasion. (D) Effects of A. membranaceus saponins on apoptosis. A. membranaceus saponins regulate the expression of Cyt C, Omi, Bax, and Caspase-3; activate the Fas/FasL pathway; and inhibit the expression of anti-apoptotic proteins such as XIAP, MCL1, and CFLIP. (E) Effects of A. membranaceus saponins on tumor cell proliferation. A. membranaceus saponins regulate CDK, Cyclin, p21, p53, etc., resulting in cell cycle arrest. (F) Effects of A. membranaceus saponins on angiogenesis. A. membranaceus saponins inhibit tumor angiogenesis by inhibiting VEGF, MMP-2, MMP-9, CD31, etc
